Automatic matches of the figure's words to Homo sapiens gene names (unchecked): CGA, LHB, BRD2, FSHB, GNRH1, GNRH2, GCG, GLP1R, ZGLP1

Caption: Proposed signaling pathway between insulin and hypothalamic astrocytes in response to exogenous glutamate signaling. The steps are explained in the text. Briefly, intravenous exogenous glutamate acts on glutamate receptors in pancreatic cells, increasing insulin secretion, which in turn enters the brain and binds to its receptor in hypothalamic astrocytes, generating an increase in GnRH and FSH and LH release, improving the ovarian activity in yearling goats during the anestrous season.
Paper: Targeted Glutamate Supply Boosts Insulin Concentrations, Ovarian Activity, and Ovulation Rate in Yearling Goats during the Anestrous Season. Luis A. Luna-Garcia, et al. Biology (Basel). 2023 Jul;12(7):1041. PMC10376528, F3
Pathway figure: Targeted Glutamate Supply Boosts Insulin Concentrations, Ovarian Activity, and Ovulation Rate in Yearling Goats during the Anestrous Season
